Compound: Prosulfocarb
KEGG compound C18760

## Properties
  Formula: C14H21NOS
  Exact mass: 251.1344
  Mol weight: 251.39

## Classification
  Pesticides > Pesticides > Herbicides > Thiocarbamate herbicides

## Cross-references
  CAS: 52888-80-9
  PubChem: 124489434
